Reaction: CMP (MNXM1103302) + a ganglioside GQ1b (d18:1(4E)) (MNXM3909) = CMP-N-acetyl-beta-neuraminate (MNXM1103953) + a ganglioside GT1b (d18:1(4E)) (MNXM732820)
Not balanced or not checked.
Compounds:
- CMP (MNXM1103302; chebi:60377), C9H12N3O8P, charge -2, SMILES NC1=NC(=O)N([C@@H]2O[C@H](COP(=O)([O-])[O-])[C@@H](O)[C@H]2O)C=C1
- a ganglioside GQ1b (d18:1(4E)) (MNXM3909; chebi:78455), C89H143N6O55*, charge -4, SMILES [*]C(=O)N[C@@H](CO[C@@H]1O[C@H](CO)[C@@H](O[C@@H]2O[C@H](CO)[C@H](O[C@@H]3O[C@H](CO)[C@H](O)[C@H](O[C@@H]4O[C@H](CO)[C@H](O)[C@H](O[C@]5(C(=O)[O-])C[C@H](O)[C@@H](NC(C)=O)[C@H]([C@H](O)[C@@H](CO)O[C@]6(C(=O)[O-])C[C@H](O)[C@@H](NC(C)=O)[C@H]([C@H](O)[C@H](O)CO)O6)O5)[C@H]4O)[C@H]3NC(C)=O)[C@H](O[C@]3(C(=O)[O-])C[C@H](O)[C@@H](NC(C)=O)[C@H]([C@H](O)[C@@H](CO)O[C@]4(C(=O)[O-])C[C@H](O)[C@@H](NC(C)=O)[C@H]([C@H](O)[C@H](O)CO)O4)O3)[C@H]2O)[C@H](O)[C@H]1O)[C@H](O)/C=C/CCCCCCCCCCCCC
- CMP-N-acetyl-beta-neuraminate (MNXM1103953; chebi:57812), C20H29N4O16P, charge -2, SMILES CC(=O)N[C@H]1[C@H]([C@H](O)[C@H](O)CO)O[C@](OP(=O)([O-])OC[C@H]2O[C@@H](N3C=CC(N)=NC3=O)[C@H](O)[C@@H]2O)(C(=O)[O-])C[C@@H]1O
- a ganglioside GT1b (d18:1(4E)) (MNXM732820; chebi:78452), C78H127N5O47*, charge -3, SMILES [*]C(=O)N[C@@H](CO[C@@H]1O[C@H](CO)[C@@H](O[C@@H]2O[C@H](CO)[C@H](O[C@@H]3O[C@H](CO)[C@H](O)[C@H](O[C@@H]4O[C@H](CO)[C@H](O)[C@H](O[C@]5(C(=O)[O-])C[C@H](O)[C@@H](NC(C)=O)[C@H]([C@H](O)[C@H](O)CO)O5)[C@H]4O)[C@H]3NC(C)=O)[C@H](O[C@]3(C(=O)[O-])C[C@H](O)[C@@H](NC(C)=O)[C@H]([C@H](O)[C@@H](CO)O[C@]4(C(=O)[O-])C[C@H](O)[C@@H](NC(C)=O)[C@H]([C@H](O)[C@H](O)CO)O4)O3)[C@H]2O)[C@H](O)[C@H]1O)[C@H](O)/C=C/CCCCCCCCCCCCC

The same reaction in each source database:
- KEGG: CMP-N-acetylneuraminate + GT1b <=> CMP + GQ1
- MetaCyc: CMP-N-acetyl-beta-neuraminate + a ganglioside GT1b => a ganglioside GQ1b + CMP + H+
- Rhea: a ganglioside GT1b (d18:1(4E)) + CMP-N-acetyl-beta-neuraminate = a ganglioside GQ1b (d18:1(4E)) + CMP + H(+)
- ModelSEED: CMP-N-acetylneuraminate + GT1b = CMP + H+ + GQ1

Names: R05114; alpha-N-acetylneuraminate alpha-2,8-sialyltransferase
EC numbers: 2.4.3.8 (alpha-N-acetylneuraminate alpha-2,8-sialyltransferase); 2.4.99.-
Source identifiers: KEGG R05114, MetaCyc RXN-18281, Rhea 41772, ModelSEED rxn03464
MetaNetX MNXR149133
